Reaction catalysed:
- thiophene-2-carbonyl-CoA + AH2 + O2 = 5-hydroxythiophene-2-carbonyl-CoA + A + H2O + H(+)
Rhea reactions: thiophene-2-carbonyl-CoA + AH2 + O2 = 5-hydroxythiophene-2-carbonyl-CoA + A + H2O + H(+) (RHEA:18929)

This is EC 1.14.99.35, thiophene-2-carbonyl-CoA monooxygenase.
Other names: thiophene-2-carboxyl-CoA dehydrogenase; thiophene-2-carboxyl-CoA hydroxylase; thiophene-2-carboxyl-CoA monooxygenase
Class: Oxidoreductases (EC 1.-.-.-) > Acting on paired donors, with incorporation or reduction of molecular oxygen. The oxygen incorporated need not be derived from O2 (EC 1.14.-.-) > Miscellaneous (EC 1.14.99.-)
Comments:
- Highly specific for thiophene-2-carbonyl-CoA.
- Tetrazolium salts can act as electron acceptors.
